Organism: Salmonella gallinarum (strain 287/91 / NCTC 13346)

Sub-pathway: 5-aminolevulinate from L-glutamyl-tRNA(Glu)
Step 1 of 2: Glutamyl-tRNA reductase, gene hemA (SG1340), UniProt B5R923, EC 1.2.1.70
  (S)-4-amino-5-oxopentanoate + tRNA(Glu) + NADP(+) = L-glutamyl-tRNA(Glu) + NADPH + H(+) [RHEA:12344]
  Function: Catalyzes the NADPH-dependent reduction of glutamyl-tRNA(Glu) to glutamate 1-semialdehyde (GSA).
  Evidence for the pathway: by sequence model
Step 2 of 2: Glutamate-1-semialdehyde 2,1-aminomutase, gene hemL (SG0206), UniProt B5RHE0, EC 5.4.3.8
  (S)-4-amino-5-oxopentanoate = 5-aminolevulinate [RHEA:14265]
  Cofactors: pyridoxal 5'-phosphate
  Location: Cytoplasm
  Evidence for the pathway: by sequence model

Sub-pathway: coproporphyrinogen-III from 5-aminolevulinate
Step 4 of 4: Uroporphyrinogen decarboxylase, gene hemE (SG3439), UniProt B5RFI7, EC 4.1.1.37
  uroporphyrinogen III + 4 H(+) = coproporphyrinogen III + 4 CO2 [RHEA:19865]
  Location: Cytoplasm
  Function: Catalyzes the decarboxylation of four acetate groups of uroporphyrinogen-III to yield coproporphyrinogen-III.
  Evidence for the pathway: by sequence model

Sub-pathway: protoporphyrinogen-IX from coproporphyrinogen-III (O2 route)
Step 1 of 1: Oxygen-dependent coproporphyrinogen-III oxidase, gene hemF (SG2483), UniProt B5RCS3, EC 1.3.3.3
  coproporphyrinogen III + O2 + 2 H(+) = protoporphyrinogen IX + 2 CO2 + 2 H2O [RHEA:18257]
  Cofactors: a divalent metal cation
  Location: Cytoplasm
  Evidence for the pathway: by sequence model

Pathway: protoporphyrin-IX biosynthesis (porphyrin-containing compound metabolism) in Salmonella gallinarum (strain 287/91 / NCTC 13346).
